Pathway: fatty acid biosynthesis
Organism: Akkermansia muciniphila (strain ATCC BAA-835 / DSM 22959 / JCM 33894 / BCRC 81048 / CCUG 64013 / CIP 107961 / Muc)

Class: Lipid metabolism

Member: Acyl carrier protein, gene acpP (Amuc_0975), UniProt B2UQS2
  Location: Cytoplasm
  Function: Carrier of the growing fatty acid chain in fatty acid biosynthesis.
  Evidence for the pathway: by sequence model
